C11orf68 (Homo sapiens): relations recorded in Comparative Toxicogenomics Database
This database curates links between chemicals and genes. Its gene-to-gene pairs are inferred by rule, often only because both genes are linked to the same chemical, so the cited papers may not show a direct effect.

C11orf68 is affected by sodium arsenite [PMID 33939924].
C11orf68 is in a complex with CAPRIN1.